Data on one enzyme class from the literature (BRENDA) (part 4 of 4)
Reaction: ATP + formate + tetrahydrofolate = ADP + phosphate + 10-formyltetrahydrofolate

Purification:
- ammonium sulfate, Phenyl Sepharose, Source15Q, hydroxyapatite, Resource Q; Methylorubrum extorquens [Marx 2003]
- by anion-exchange chromatography; Homo sapiens [Christensen 2009]
- heparin agarose column chromatography and phenyl Sepharose column chromatography; Moorella thermoacetica [Celeste 2012]
- large-scale purification; Saccharomyces cerevisiae [Paukert 1980]
- recombinant enzyme is partially purified from HEK-293 cells by subcellular fractionation; Homo sapiens [Sugiura 2004]
- recombinant FTHFS; Moorella thermoacetica [Leaphart 2002, Radfar 2000a]
- recombinant FTHFS, heparin Agarose, Phenyl Sepharose; Moorella thermoacetica [Radfar 2000b]
- recombinant His6-tagged enzyme from Escherichia coli strain BL21(DE3)pLysS Rosetta by nickel affinity chromatography; Clostridium perfringens [Aluri 2016]
- recombinant maltose-binding protein fusion mitochondrial isozyme from Escherichia coli by metal affinity chromatography and gel filtration, the MBP-tag is cleaved off by TEV protease; Homo sapiens [Walkup 2005]
- TALON cobalt metal affinity resin chromatography; Homo sapiens, Rattus norvegicus [Prasannan 2008]

Renaturation:
- enzymes denatured in 6 M urea and 4 M guanidinium chloride refold upon dilution of the denaturant-protein solution to give final concentrations of 0.5 M urea or 0.1 M guanidinium chloride. In presence of NH4+, but not in its absence the refolded proteins associate to produce the catalytically active tetramer. 80% of the enzymatic acitivity is recovered; Clostridium cylindrosporum, Clostridium acidi-urici [Garrison 1976]

Application:
- drug development (MTHFD1L overexpression is closely associated with aggressive clinicopathological features of hepatocellular carcinoma (HCC) including the presence of tumor microsatellite formation, venous invasion, and more advanced tumor stages. The enzyme MTHFD1L is a potential target in cancer therapy. Inhibition of the folate cycle sensitizes HCC cells to sorafenib treatment in vitro and in vivo); Homo sapiens [Lee 2017]
- medicine (MTHFD1L may be involved in OSCC progression via the c-MYC gene and p53 signaling and may serve as a target and orientation for tumor therapy); Homo sapiens [Zhao 2021]
- pharmacology (the enzyme might be a target for colorectal cancer therapy); Homo sapiens [Sugiura 2004]

Enzyme: EC 6.3.4.3: formate-tetrahydrofolate ligase.
Names used:
- 10-CHO-THF synthase; Homo sapiens [Lee 2017, Zhao 2021]
- 10-formyl-THF synthetase; Homo sapiens [Walkup 2005]
- 10-Formyltetrahydrofolate synthetase; Mus musculus, Homo sapiens [Christensen 2005, Parle-McDermott 2006, Slopien 2008, Christensen 2008, Christensen 2013]
- 10-formylTHF synthetase; Mus musculus [Christensen 2005]
- ADE3; Saccharomyces cerevisiae [Christensen 2008]
- C(1)-tetrahydrofolate synthase (a monofunctional 10-formyl-tetrahydrofolate synthetase lacking the 5,10-methylene-tetrahydrofolate dehydrogenase and 5,10-methenyl-tetrahydrofolate cyclohydrolase activities typically found in the trifunctional cytoplasmic proteins); Homo sapiens, Rattus norvegicus [Prasannan 2008]
- C1 synthase; Homo sapiens [Parle-McDermott 2006]
- C1-tetrahydrofolate synthase; Rattus norvegicus, Homo sapiens [Howard 2003, Prasannan 2003, Walkup 2005]
- C1-tetrahydrofolate synthetase; Homo sapiens [Sugiura 2004]
- C1-THF synthase; Homo sapiens [Walkup 2005]
- C1-THFS; Homo sapiens [Sugiura 2004]
- CpeFhs; Clostridium perfringens [Aluri 2016]
- DCS; Mus musculus [Christensen 2005]
- dehydrogenasse-cyclohydrolase-synthetase; Saccharomyces cerevisiae [Christensen 2008]
- FHS; Clostridium perfringens [Sah 2015a, Aluri 2016, Sah 2015b]
- formate-tetrahydrofolate ligase; Leishmania major [Murta 2009]
- formyl tetrahydrofolate synthetase; Reticulitermes santonensis, Cryptotermes secundus, Zootermopsis nevadensis [Pester 2006]
- Formyl-THF synthetase; Mus musculus [Christensen 2013]
- Formyltetrahydrofolate synthetase; Mus musculus, Homo sapiens, Saccharomyces cerevisiae, Sinorhizobium meliloti, Sphingomonas paucimobilis, Rhizobium leguminosarum, Clostridium perfringens, Mesorhizobium loti, Treponema denticola, Mesorhizobium sp., Sinorhizobium medicae, Moorella thermoacetica, Sporomusa termitida, Sporomusa ovata, Caldanaerobacter subterraneus subsp. tengcongensis, Gottschalkia acidurici, Desulfovibrio piger, Rhodobacterales, Blautia producta, Thermoplasma acidophilum, Eubacterium limosum, Acetobacterium woodii, Treponema primitia, Thermoanaerobacter kivui, Acetobacterium carbinolicum, Acetobacterium psammolithicum, Clostridium formicaceticum, Clostridium aceticum, Eubacterium sp., Clostridium sp., Clostridium magnum, Acetitomaculum ruminis, Blautia sp. Ser5, Oxobacter pfennigii, Blautia sp. Ser8, uncultured microorganism, Thermacetogenium phaeum [Christensen 2005, Christensen 2009, Christensen 2008, Xu 2009, Henderson 2010, Hori 2011, Sah 2015a, Aluri 2016]
- ftfL; Methylorubrum extorquens [Marx 2003]
- FTHFS; Moorella thermoacetica, Reticulitermes santonensis, Cryptotermes secundus, Zootermopsis nevadensis, Sinorhizobium meliloti, Sphingomonas paucimobilis, Rhizobium leguminosarum, Clostridium perfringens, Mesorhizobium loti, Treponema denticola, Mesorhizobium sp., Sinorhizobium medicae, Sporomusa termitida, Sporomusa ovata, Caldanaerobacter subterraneus subsp. tengcongensis, Gottschalkia acidurici, Desulfovibrio piger, Rhodobacterales, Blautia producta, Thermoplasma acidophilum, Eubacterium limosum, Acetobacterium woodii, Treponema primitia, Thermoanaerobacter kivui, Acetobacterium carbinolicum, Acetobacterium psammolithicum, Clostridium formicaceticum, Clostridium aceticum, Eubacterium sp., Clostridium sp., Clostridium magnum, Acetitomaculum ruminis, Blautia sp. Ser5, Oxobacter pfennigii, Blautia sp. Ser8, uncultured microorganism, Thermacetogenium phaeum [Leaphart 2002, Radfar 2000a, Radfar 2000b, Pester 2006, Xu 2009, Henderson 2010, Hori 2011, Celeste 2012]
- FTL; Leishmania major [Murta 2009]
- methylenetetrahydrofolate dehydrogenase 1-like; Homo sapiens [Lee 2017, Zhao 2021]
- methylenetetrahydrofolate dehydrogenase-methenyltetrahydrofolate cyclohydrolase-formyltetrahydrofolate synthetase; Homo sapiens [Christensen 2009]
- methylenetetrahydrofolate dehydrogenase-methenyltetrahydrofolate cyclohydrolase-formyltetrahydrofolate synthetase enzyme; Mus musculus [Christensen 2005]
- MIS1; Saccharomyces cerevisiae [Christensen 2008]
- MTHFD; Homo sapiens [Hol 1998]
- MTHFD1; Homo sapiens, Mus musculus [Slopien 2008, Christensen 2009, Christensen 2008, Christensen 2013]
- MTHFD1 (trifunctional enzyme consisting of methylenetetrahydrofolate-dehydrogenase, methenyltetrahydrofolate-cyclohydrolase, and formyltetrahydrofolate synthetase); Homo sapiens [Parle-McDermott 2006]
- MTHFD1L; Homo sapiens, Mus musculus [Christensen 2008, Pike 2010, Lee 2017, Zhao 2021]
- MTHFDIL; Homo sapiens, Rattus norvegicus [Prasannan 2008]
- N10-formyltetrahydrofolate synthetase; Moorella thermoacetica [Celeste 2012]
- NAD-dependent methylenetetrahydrofolate dehydrogenase; Homo sapiens [Zhao 2021]
- THF synthase; Homo sapiens, Rattus norvegicus [Prasannan 2008]

References:
[Paukert 1980] Paukert, J.L.; Rabinowitz, J.C. Formyl-methenyl-methylenetetrahydrofolate synthetase (combined): a multifunctional protein in eukaryotic folate metabolism (1980), Methods Enzymol., 66, 616-626.
[Garrison 1976] Garrison, C.K.; Harmony, J.A.K.; Himes, R.H. Renaturation of formyltetrahydrofolate synthetase from urea and guanidinium chloride solution (1976), Biochim. Biophys. Acta, 446, 301-309.
[Leaphart 2002] Leaphart, A.B.; Trent Spencer, H.; Lovell, C.R. Site-directed mutagenesis of a potential catalytic and formyl phosphate binding site and substrate inhibition of N10-formyltetrahydrofolate synthetase (2002), Arch. Biochem. Biophys., 408, 137-143.
[Radfar 2000a] Radfar, R.; Leaphart, A.; Brewer, J.M.; Minor, W.; Odom, J.D.; Dunlap, R.B.; Lovell, C.R.; Lebioda, L. Cation binding and thermostability of FTHFS monovalent cation binding sites and thermostability of N10-formyltetrahydrofolate synthetase from Moorella thermoacetica (2000), Biochemistry, 39, 14481-14486.
[Radfar 2000b] Radfar, R.; Shin, R.; Sheldrick, G.M.; Minor, W.; Lovell, C.R.; Odom, J.D.; Dunlap, R.B.; Lebioda, L. The crystal structure of N(10)-formyltetrahydrofolate synthetase from Moorella thermoacetica (2000), Biochemistry, 39, 3920-3926.
[Hol 1998] Hol, F.A.; van der Put, N.M.; Geurds, M.P.; Heil, S.G.; Trijbels, F.J.; Hamel, B.C.; Mariman, E.C.; Blom, H.J. Molecular genetic analysis of the gene encoding the trifunctional enzyme MTHFD (methylenetetrahydrofolate-dehydrogenase, methenyltetrahydrofolate-cyclohydrolase, formyltetrahydrofolate synthetase) in patients with neural tube defects (1998), Clin. Genet., 53, 119-125.
[Howard 2003] Howard, K.M.; Muga, S.J.; Zhang, L.; Thigpen, A.E.; Appling, D.R. Characterization of the rat cytoplasmic C1-tetrahydrofolate synthase gene and analysis of its expression in liver regeneration and fetal development (2003), Gene, 319, 85-97.
[Marx 2003] Marx, C.J.; Laukel, M.; Vorholt, J.A.; Lidstrom, M.E. Purification of the formate-tetrahydrofolate ligase from Methylobacterium extorquens AM1 and demonstration of its requirement for methylotrophic growth (2003), J. Bacteriol., 185, 7169-7175.
[Prasannan 2003] Prasannan, P.; Pike, S.; Peng, K.; Shane, B.; Appling, D.R. Human mitochondrial C1-tetrahydrofolate synthase: gene structure, tissue distribution of the mRNA, and immunolocalization in Chinese hamster ovary calls (2003), J. Biol. Chem., 278, 43178-43187.
[Walkup 2005] Walkup, A.S.; Appling, D.R. Enzymatic characterization of human mitochondrial C1-tetrahydrofolate synthase (2005), Arch. Biochem. Biophys., 442, 196-205.
[Sugiura 2004] Sugiura, T.; Nagano, Y.; Inoue, T.; Hirotani, K. A novel mitochondrial C1-tetrahydrofolate synthetase is upregulated in human colon adenocarcinoma (2004), Biochem. Biophys. Res. Commun., 315, 204-211.
[Christensen 2005] Christensen, K.E.; Patel, H.; Kuzmanov, U.; Mejia, N.R.; MacKenzie, R.E. Disruption of the mthfd1 gene reveals a monofunctional 10-formyltetrahydrofolate synthetase in mammalian mitochondria (2005), J. Biol. Chem., 280, 7597-7602.
[Pester 2006] Pester, M.; Brune, A. Expression profiles of fhs (FTHFS) genes support the hypothesis that spirochaetes dominate reductive acetogenesis in the hindgut of lower termites (2006), Environ. Microbiol., 8, 1261-1270.
[Parle-McDermott 2006] Parle-McDermott, A.; Kirke, P.N.; Mills, J.L.; Molloy, A.M.; Cox, C.; OLeary, V.B.; Pangilinan, F.; Conley, M.; Cleary, L.; Brody, L.C.; Scott, J.M. Confirmation of the R653Q polymorphism of the trifunctional C1-synthase enzyme as a maternal risk for neural tube defects in the Irish population (2006), Eur. J. Hum. Genet., 14, 768-772.
[Prasannan 2008] Prasannan, P.; Appling, D.R. Human mitochondrial C(1)-tetrahydrofolate synthase: Submitochondrial localization of the full-length enzyme and characterization of a short isoform (2008), Arch. Biochem. Biophys., 481, 86-93.
[Slopien 2008] Slopien, R.; Jasniewicz, K.; Meczekalski, B.; Warenik-Szymankiewicz, A.; Lianeri, M.; Jagodzinski, P.P. Polymorphic variants of genes encoding MTHFR, MTR, and MTHFD1 and the risk of depression in postmenopausal women in Poland (2008), Maturitas, 61, 252-255.
[Christensen 2009] Christensen, K.E.; Rohlicek, C.V.; Andelfinger, G.U.; Michaud, J.; Bigras, J.L.; Richter, A.; Mackenzie, R.E.; Rozen, R. The MTHFD1 p.Arg653Gln variant alters enzyme function and increases risk for congenital heart defects (2009), Hum. Mutat., 30, 212-220.
[Murta 2009] Murta, S.M.; Vickers, T.J.; Scott, D.A.; Beverley, S.M. Methylene tetrahydrofolate dehydrogenase/cyclohydrolase and the synthesis of 10-CHO-THF are essential in Leishmania major (2009), Mol. Microbiol., 71, 1386-1401.
[Christensen 2008] Christensen, K.E.; Mackenzie, R.E. Mitochondrial methylenetetrahydrofolate dehydrogenase, methenyltetrahydrofolate cyclohydrolase, and formyltetrahydrofolate synthetases (2008), Vitam. Horm., 79, 393-410.
[Xu 2009] Xu, K.; Liu, H.; Du, G.; Chen, J. Real-time PCR assays targeting formyltetrahydrofolate synthetase gene to enumerate acetogens in natural and engineered environments (2009), Anaerobe, 15, 204-213.
[Henderson 2010] Henderson, G.; Naylor, G.E.; Leahy, S.C.; Janssen, P.H. Presence of novel, potentially homoacetogenic bacteria in the rumen as determined by analysis of formyltetrahydrofolate synthetase sequences from ruminants (2010), Appl. Environ. Microbiol., 76, 2058-2066.
[Pike 2010] Pike, S.T.; Rajendra, R.; Artzt, K.; Appling, D.R. Mitochondrial C1-tetrahydrofolate synthase (MTHFD1L) supports the flow of mitochondrial one-carbon units into the methyl cycle in embryos (2010), J. Biol. Chem., 285, 4612-4620.
[Christensen 2013] Christensen, K.E.; Deng, L.; Leung, K.Y.; Arning, E.; Bottiglieri, T.; Malysheva, O.V.; Caudill, M.A.; Krupenko, N.I.; Greene, N.D.; Jerome-Majewska, L.; MacKenzie, R.E.; Rozen, R. A novel mouse model for genetic variation in 10-formyltetrahydrofolate synthetase exhibits disturbed purine synthesis with impacts on pregnancy and embryonic development (2013), Hum. Mol. Genet., 22, 3705-3719.
[Hori 2011] Hori, T.; Sasaki, D.; Haruta, S.; Shigematsu, T.; Ueno, Y.; Ishii, M.; Igarashi, Y. Detection of active, potentially acetate-oxidizing syntrophs in an anaerobic digester by flux measurement and formyltetrahydrofolate synthetase (FTHFS) expression profiling (2011), Microbiology, 157, 1980-1989.
[Celeste 2012] Celeste, L.R.; Chai, G.; Bielak, M.; Minor, W.; Lovelace, L.L.; Lebioda, L. Mechanism of N10-formyltetrahydrofolate synthetase derived from complexes with intermediates and inhibitors (2012), Protein Sci., 21, 219-228.
[Sah 2015a] Sah, S.; Aluri, S.; Rex, K.; Varshney, U. One-carbon metabolic pathway rewiring in Escherichia coli reveals an evolutionary advantage of 10-formyltetrahydrofolate synthetase (Fhs) in survival under hypoxia (2015), J. Bacteriol., 197, 717-726 .
[Aluri 2016] Aluri, S.; Sah, S.; Miryala, S.; Varshney, U. Physiological role of FolD (methylenetetrahydrofolate dehydrogenase), FchA (methenyltetrahydrofolate cyclohydrolase) and Fhs (formyltetrahydrofolate synthetase) from Clostridium perfringens in a heterologous model of Escherichia coli (2016), Microbiology, 162, 145-155 .
[Sah 2015b] Sah, S.; Varshney, U. Impact of mutating the key residues of a bifunctional 5,10-methylenetetrahydrofolate dehydrogenase-cyclohydrolase from Escherichia coli on its activities (2015), Biochemistry, 54, 3504-3513 .
[Lee 2017] Lee, D.; Xu, I.M.; Chiu, D.K.; Lai, R.K.; Tse, A.P.; Lan Li, L.; Law, C.T.; Tsang, F.H.; Wei, L.L.; Chan, C.Y.; Wong, C.M.; Ng, I.O.; Wong, C.C. Folate cycle enzyme MTHFD1L confers metabolic advantages in hepatocellular carcinoma (2017), J. Clin. Invest., 127, 1856-1872 .
[Zhao 2021] Zhao, L.; Cheng, Z.; Lu, Z.; Jin, J. NAD-dependent methylenetetrahydrofolate dehydrogenase inhibits oral squamous cell carcinoma cell proliferation and promotes apoptosis (2021), Transl. Cancer Res., 10, 1457-1469 .